MNXR200215: reaction in the MetaNetX namespace

Reaction: 23beta-hydroxycucurbitadienol (MNXM1559981) + an oxidized flavin (MNXM729100) + H2O (WATER) = cucurbitadienol (MNXM5105) + a reduced flavin (MNXM728238) + O2 (MNXM735438)
Not balanced or not checked.
Compounds:
- 23beta-hydroxycucurbitadienol (MNXM1559981; metacycM:CPD-26268), C30H50O2, charge 0, SMILES CC(C)=C[C@H](O)C[C@@H](C)[C@H]1CC[C@@]2(C)[C@@H]3CC=C4[C@@H](CC[C@H](O)C4(C)C)[C@]3(C)CC[C@]12C
- an oxidized flavin (MNXM729100; chebi:60531), C12H8N4O2*, charge -1, SMILES [*]N1C2=CC(C)=C(C)C=C2N=C2C(=O)[N-]C(=O)N=C21
- H2O (WATER; mnx:WATER), H2O, charge 0, SMILES [H]O[H]
- cucurbitadienol (MNXM5105; chebi:62456), C30H50O, charge 0, SMILES CC(C)=CCC[C@@H](C)[C@H]1CC[C@@]2(C)[C@@H]3CC=C4[C@@H](CC[C@H](O)C4(C)C)[C@]3(C)CC[C@]12C
- a reduced flavin (MNXM728238; chebi:62787), C12H11N4O2*, charge 0, SMILES [*]N1C2=CC(C)=C(C)C=C2NC2=C1NC(=O)NC2=O
- O2 (MNXM735438; chebi:15379), O2, charge 0, SMILES O=O
EC numbers: 1.14.14

The same reaction in each source database:
- MetaCyc RXN-23699: cucurbitadienol + a reduced [NADPH-hemoprotein reductase] + dioxygen => 23beta-hydroxycucurbitadienol + an oxidized [NADPH-hemoprotein reductase] + H2O
